Ethanol (part 2 of 12)
Rattus norvegicus, Comparative Toxicogenomics Database, MeSH D000431

- [Aflatoxin B1 co-treated with Ethanol] results in increased expression of AKT1 mRNA (PMID 35608386)
- Ethanol promotes the reaction [Mirtazapine results in decreased phosphorylation of AKT1 protein] (PMID 35066094)
- Ethanol results in decreased activity of and results in decreased phosphorylation of AKT1 protein (PMID 12700235)
- [Ethanol results in decreased susceptibility to INS1 protein] which results in increased activity of AKT1 protein (PMID 12700235)
- [Fish Oils co-treated with Ethanol] results in increased expression of AKT1 mRNA (PMID 17347304)
- HMGB1 protein affects the reaction [Ethanol promotes the reaction [Mirtazapine results in decreased phosphorylation of AKT1 protein]] (PMID 35066094)
- Sildenafil Citrate inhibits the reaction [[Aflatoxin B1 co-treated with Ethanol] results in increased expression of AKT1 mRNA] (PMID 35608386)
- Tadalafil inhibits the reaction [[Aflatoxin B1 co-treated with Ethanol] results in increased expression of AKT1 mRNA] (PMID 35608386)
- wuji wan formula inhibits the reaction [Ethanol results in decreased expression of AKT1 mRNA] (PMID 38341112)
- wuji wan formula inhibits the reaction [Ethanol results in decreased phosphorylation of AKT1 protein] (PMID 38341112)
- [Fish Oils co-treated with Ethanol] results in increased expression of ALAS1 mRNA (PMID 17347304)
- Folic Acid affects the reaction [Ethanol results in decreased activity of ALDH1L1 protein] (PMID 16385189)
- ALDH2 protein affects the susceptibility to Ethanol (PMID 12439222)
- Cyanamide affects the reaction [Ethanol affects the expression of ALDH2 protein] (PMID 31550440)
- Cyanamide affects the reaction [[lead acetate results in increased abundance of Lead] affects the reaction [Ethanol affects the expression of ALDH2 protein]] (PMID 31550440)
- Ethanol inhibits the reaction [Streptozocin results in decreased expression of ALDH2] (PMID 23500772)
- [lead acetate results in increased abundance of Lead] affects the reaction [Ethanol affects the expression of ALDH2 protein] (PMID 31550440)
- [N-Methyl-3,4-methylenedioxyamphetamine results in decreased activity of ALDH2 protein] which results in increased susceptibility to Ethanol (PMID 19446252)
- dioscin inhibits the reaction [Ethanol results in decreased expression of ALDH7A1 protein] (PMID 24146112)
- Cannabinoids inhibits the reaction [Ethanol results in increased expression of ALPL protein] (PMID 36453646)
- Enalapril inhibits the reaction [Ethanol results in decreased expression of ALPL mRNA] (PMID 31887396)
- 2,6-difluoro-N-(1-(4-hydroxy-2-(trifluoromethyl)benzyl)-1H-pyrazol-3-yl)benzamide inhibits the reaction [Ethanol results in increased secretion of ALT protein] (PMID 26033013)
- 2-aminoethyl diphenylborinate inhibits the reaction [Ethanol results in increased secretion of ALT protein] (PMID 26033013)
- corosolic acid inhibits the reaction [Ethanol results in increased secretion of ALT protein] (PMID 26033013)
- Lanthanoid Series Elements inhibits the reaction [Ethanol results in increased secretion of ALT protein] (PMID 26033013)
- [Dronabinol co-treated with Ethanol] results in decreased expression of ANAPC4 mRNA (PMID 17618662)
- [Corticosterone co-treated with Ethanol] affects the localization of APEX1 protein (PMID 38259729)
- [Ethanol co-treated with APOA1 protein] results in decreased abundance of Cholesterol (PMID 17478430)
- Ethanol inhibits the reaction [[Oleic Acid co-treated with Palmitic Acid] results in increased expression of APOB mRNA] (PMID 26854922)
- Docosahexaenoic Acids inhibits the reaction [Ethanol results in increased expression of AQP4 protein] (PMID 25029343)
- Ethanol inhibits the reaction [Melatonin results in increased expression of AR protein] (PMID 23591044)
- [Melatonin co-treated with Ethanol] results in increased expression of AR protein (PMID 23591044)
- [Dronabinol co-treated with Ethanol] results in increased expression of ARC mRNA (PMID 17618662)
- [Fish Oils co-treated with Ethanol] results in increased expression of ASAH1 mRNA (PMID 17347304)
- [Fish Oils co-treated with Ethanol] results in increased expression of ASCL2 mRNA (PMID 17347304)
- dioscin inhibits the reaction [Ethanol results in increased expression of ATF6 protein] (PMID 24146112)
- Ethanol promotes the reaction [Mirtazapine results in increased expression of ATG7 mRNA] (PMID 35066094)
- HMGB1 protein affects the reaction [Ethanol promotes the reaction [Mirtazapine results in increased expression of ATG7 mRNA]] (PMID 35066094)
- Ethanol promotes the reaction [Diethylhexyl Phthalate results in increased expression of ATM mRNA] (PMID 28115068)
- [Fish Oils co-treated with Ethanol] results in increased expression of ATN1 mRNA (PMID 17347304)
- [Dronabinol co-treated with Ethanol] results in decreased expression of ATP5F1A mRNA (PMID 17618662)
- [Cholesterol, Dietary co-treated with Ethanol] results in decreased expression of AVP mRNA (PMID 22384198)
- [Ethanol co-treated with Cyanamide] results in increased expression of AVP mRNA (PMID 11139417)
- [Ethanol co-treated with pyrazole co-treated with Carbon Tetrachloride] results in increased expression of BAD mRNA (PMID 16610055)
- Ethanol results in increased expression of and results in decreased phosphorylation of BAD protein (PMID 12700235)
- [Ethanol co-treated with pyrazole co-treated with Carbon Tetrachloride] results in increased expression of BAK1 mRNA (PMID 16610055)
- 2,6-difluoro-N-(1-(4-hydroxy-2-(trifluoromethyl)benzyl)-1H-pyrazol-3-yl)benzamide inhibits the reaction [Ethanol results in increased expression of BAX protein] (PMID 26033013)
- 2-aminoethyl diphenylborinate inhibits the reaction [Ethanol results in increased expression of BAX protein] (PMID 26033013)
- Cannabinoids inhibits the reaction [Ethanol results in decreased expression of BAX mRNA] (PMID 36453646)
- caraway oil inhibits the reaction [Ethanol affects the expression of BAX mRNA] (PMID 25859307)
- caraway oil inhibits the reaction [Ethanol affects the expression of BAX protein] (PMID 25859307)
- carvacrol inhibits the reaction [Ethanol results in increased expression of BAX protein] (PMID 37499997)
- corosolic acid inhibits the reaction [Ethanol results in increased expression of BAX protein] (PMID 26033013)
- Ethanol affects the reaction [BAX protein binds to BCL2 protein] (PMID 16035105)
- Ethanol promotes the reaction [BAX protein binds to BCL2L1 protein] (PMID 16035105)
- Ethanol promotes the reaction [[manganese chloride results in increased abundance of Manganese] which results in increased expression of BAX protein] (PMID 30844427, 33314588)
- Lanthanoid Series Elements inhibits the reaction [Ethanol results in increased expression of BAX protein] (PMID 26033013)
- [manganese chloride results in increased abundance of Manganese] promotes the reaction [Ethanol results in increased expression of BAX protein] (PMID 30844427)
- p-coumaric acid inhibits the reaction [Ethanol results in increased expression of BAX protein] (PMID 32151596)
- thymoquinone affects the reaction [Ethanol affects the expression of BAX mRNA] (PMID 29085585)
- thymoquinone inhibits the reaction [Ethanol results in increased expression of BAX protein] (PMID 29085585)
- wuji wan formula inhibits the reaction [Ethanol results in increased expression of BAX mRNA] (PMID 38341112)
- wuji wan formula inhibits the reaction [Ethanol results in increased expression of BAX protein] (PMID 38341112)
- zingerone inhibits the reaction [Ethanol results in increased expression of BAX protein] (PMID 28442378)
- Cannabinoids inhibits the reaction [Ethanol results in increased expression of BCL2 mRNA] (PMID 36453646)
- caraway oil inhibits the reaction [Ethanol affects the expression of BCL2 mRNA] (PMID 25859307)
- caraway oil inhibits the reaction [Ethanol affects the expression of BCL2 protein] (PMID 25859307)
- carvacrol inhibits the reaction [Ethanol results in decreased expression of BCL2 protein] (PMID 37499997)
- Colchicine inhibits the reaction [Ethanol results in increased expression of BCL2 mRNA] (PMID 22446813)
- Drugs, Chinese Herbal inhibits the reaction [Ethanol results in increased expression of BCL2 mRNA] (PMID 22446813)
- [Ethanol co-treated with Carbon Tetrachloride] results in increased expression of BCL2 mRNA (PMID 16426832)
- [Ethanol co-treated with Cyanamide] results in increased expression of BCL2 mRNA (PMID 12003908)
- Ethanol promotes the reaction [[manganese chloride results in increased abundance of Manganese] which results in decreased expression of BCL2 protein] (PMID 30844427, 33314588)
- Genistein inhibits the reaction [Ethanol results in increased expression of BCL2 mRNA] (PMID 23274713)
- homoorientin inhibits the reaction [Ethanol results in increased expression of BCL2 mRNA] (PMID 22446813)
- [manganese chloride results in increased abundance of Manganese] promotes the reaction [Ethanol results in decreased expression of BCL2 protein] (PMID 30844427)
- nymphayol inhibits the reaction [Ethanol results in decreased expression of BCL2 protein] (PMID 25289771)
- p-coumaric acid inhibits the reaction [Ethanol results in decreased expression of BCL2 protein] (PMID 32151596)
- puerarin inhibits the reaction [[Ethanol co-treated with Carbon Tetrachloride] results in increased expression of BCL2 mRNA] (PMID 16426832)
- thymoquinone affects the reaction [Ethanol affects the expression of BCL2 mRNA] (PMID 29085585)
- thymoquinone inhibits the reaction [Ethanol results in decreased expression of BCL2 protein] (PMID 29085585)
- wuji wan formula inhibits the reaction [Ethanol results in decreased expression of BCL2 mRNA] (PMID 38341112)
- wuji wan formula inhibits the reaction [Ethanol results in decreased expression of BCL2 protein] (PMID 38341112)
- zingerone inhibits the reaction [Ethanol results in decreased expression of BCL2 protein] (PMID 28442378)
- ipsapirone inhibits the reaction [Ethanol results in decreased expression of BCL2L1 mRNA] (PMID 16687129)
- salvianolic acid B inhibits the reaction [Ethanol results in decreased expression of BCL2L1 protein] (PMID 24769256)
- [Dietary Fats co-treated with Ethanol] results in decreased expression of BDNF mRNA (PMID 30372842)
- [Ethanol co-treated with Resveratrol] results in increased expression of BDNF mRNA (PMID 23770283)
- Melatonin inhibits the reaction [[Dietary Fats co-treated with Ethanol] results in decreased expression of BDNF mRNA] (PMID 30372842)
- Melatonin inhibits the reaction [Ethanol results in decreased expression of BDNF mRNA] (PMID 30372842)
- Resveratrol promotes the reaction [Ethanol results in increased expression of BDNF protein] (PMID 23770283)
- 3-methyladenine inhibits the reaction [Ethanol promotes the reaction [Mirtazapine results in increased expression of BECN1 protein]] (PMID 35066094)
- Ethanol promotes the reaction [Mirtazapine results in increased expression of BECN1 protein] (PMID 35066094)
- HMGB1 protein affects the reaction [Ethanol promotes the reaction [Mirtazapine results in increased expression of BECN1 protein]] (PMID 35066094)
- Enalapril inhibits the reaction [Ethanol results in decreased expression of BGLAP mRNA] (PMID 31887396)
- Ethanol promotes the reaction [lead acetate results in decreased expression of BGLAP protein] (PMID 23376407)
- [Ethanol co-treated with pyrazole co-treated with Carbon Tetrachloride] results in increased expression of BIK mRNA (PMID 16610055)
- [Ethanol co-treated with Dietary Fats co-treated with Acetylcysteine] results in increased expression of BMP7 mRNA (PMID 21051528)
- [Fish Oils co-treated with Ethanol] results in increased expression of C5H1ORF210 mRNA (PMID 17347304)
- [Fish Oils co-treated with Ethanol] results in increased expression of CA4 mRNA (PMID 17347304)
- Ethanol deficiency affects the reaction [Ethanol results in increased expression of CACNA1C mRNA] (PMID 27905406)
- [Fish Oils co-treated with Ethanol] results in increased expression of CACNA2D1 mRNA (PMID 17347304)
- [Fish Oils co-treated with Ethanol] results in increased expression of CADM1 mRNA (PMID 17347304)
- [Dronabinol co-treated with Ethanol] results in decreased expression of CALB1 mRNA (PMID 17618662)
- CALCA protein affects the susceptibility to Ethanol (PMID 15046732)
- [Ethanol co-treated with lead acetate] results in increased expression of CALCA protein (PMID 23376407)
- N-methyl-N-(6-methoxy-1-phenyl-1,2,3,4-tetrahydronaphthalen-2-ylmethyl)aminomethylcarboxylic acid inhibits the reaction [Ethanol results in decreased expression of CALM3 mRNA] (PMID 20655511)
- [Fish Oils co-treated with Ethanol] results in increased expression of CAND1 mRNA (PMID 17347304)
- [Dietary Fats co-treated with Ethanol] results in increased expression of CAPN1 mRNA (PMID 30372842)
- Melatonin inhibits the reaction [[Dietary Fats co-treated with Ethanol] results in increased expression of CAPN1 mRNA] (PMID 30372842)
- [2,4-dichlorophenoxyacetic acid isooctyl ester results in increased abundance of 2,4-Dichlorophenoxyacetic Acid] promotes the reaction [Ethanol results in increased expression of CASP3 mRNA] (PMID 36085217)
- 2,6-difluoro-N-(1-(4-hydroxy-2-(trifluoromethyl)benzyl)-1H-pyrazol-3-yl)benzamide inhibits the reaction [Ethanol results in increased cleavage of CASP3 protein] (PMID 26033013)
- 2-aminoethyl diphenylborinate inhibits the reaction [Ethanol results in increased cleavage of CASP3 protein] (PMID 26033013)
- acetovanillone inhibits the reaction [Ethanol results in increased cleavage of and results in increased activity of CASP3 protein] (PMID 22497828)
- acetovanillone inhibits the reaction [Ethanol results in increased expression of CASP3 protein] (PMID 26522475)
- beta-patchoulene analog inhibits the reaction [Ethanol results in increased expression of CASP3 protein] (PMID 29339218)
- caraway oil inhibits the reaction [Ethanol results in increased cleavage of CASP3 protein] (PMID 25859307)
- corosolic acid inhibits the reaction [Ethanol results in increased cleavage of CASP3 protein] (PMID 26033013)
- crocin affects the reaction [Ethanol results in increased expression of CASP3 mRNA] (PMID 25637687)
- crocin inhibits the reaction [Ethanol results in increased activity of CASP3 protein] (PMID 25637687)
- diallyl disulfide inhibits the reaction [Ethanol results in increased expression of CASP3 protein] (PMID 24972622)
- [Dietary Fats co-treated with Ethanol] results in increased expression of CASP3 mRNA (PMID 30372842)
- dioscin inhibits the reaction [Ethanol results in increased expression of CASP3 protein] (PMID 24146112)
- [Ethanol co-treated with Nicotine] results in increased expression of CASP3 protein (PMID 12218695)
- Ethanol promotes the reaction [[2,4-dichlorophenoxyacetic acid isooctyl ester results in increased abundance of 2,4-Dichlorophenoxyacetic Acid] which results in increased expression of CASP3 mRNA] (PMID 36085217)
- Ethanol promotes the reaction [[manganese chloride results in increased abundance of Manganese] which results in increased expression of CASP3 protein] (PMID 30844427, 33314588)
- Ethanol promotes the reaction [[[Oxygen deficiency co-treated with Blood Glucose deficiency] co-treated with [Oxygen co-treated with Blood Glucose]] results in increased cleavage of CASP3 protein] (PMID 26747958)
- Ethanol results in increased cleavage of and results in increased activity of CASP3 protein (PMID 22497828)
- Ethanol results in increased expression of and results in increased cleavage of CASP3 protein (PMID 38341112)
- ginkgolide B inhibits the reaction [Ethanol results in increased activity of CASP3 protein] (PMID 21704112)
- Go 6976 inhibits the reaction [Ethanol results in increased cleavage of and results in increased activity of CASP3 protein] (PMID 22497828)
- Hemin inhibits the reaction [[[[Oxygen deficiency co-treated with Blood Glucose deficiency] co-treated with [Oxygen co-treated with Blood Glucose]] co-treated with Ethanol] results in increased cleavage of CASP3 protein] (PMID 26747958)
- Lansoprazole inhibits the reaction [Ethanol results in increased expression of CASP3 protein] (PMID 29339218)
- Lanthanoid Series Elements inhibits the reaction [Ethanol results in increased cleavage of CASP3 protein] (PMID 26033013)
- [manganese chloride results in increased abundance of Manganese] promotes the reaction [Ethanol results in increased expression of CASP3 protein] (PMID 30844427)
- Melatonin inhibits the reaction [[Dietary Fats co-treated with Ethanol] results in increased expression of CASP3 mRNA] (PMID 30372842)
- Melatonin inhibits the reaction [Ethanol results in increased expression of CASP3 mRNA] (PMID 30372842)
- Nicotine inhibits the reaction [Ethanol results in increased activity of CASP3 protein] (PMID 16237857)
- nymphayol inhibits the reaction [Ethanol results in increased activity of CASP3 protein] (PMID 25289771)
- Omeprazole inhibits the reaction [Ethanol results in increased activity of CASP3 protein] (PMID 25637687)
- Omeprazole inhibits the reaction [Ethanol results in increased expression of CASP3 mRNA] (PMID 25637687)
- ORAI1 protein affects the reaction [Ethanol results in increased cleavage of CASP3 protein] (PMID 26033013)
- [[[[Oxygen deficiency co-treated with Blood Glucose deficiency] co-treated with [Oxygen co-treated with Blood Glucose]] co-treated with Ethanol] co-treated with Hemin] results in increased cleavage of CASP3 protein (PMID 26747958)
- [[[Oxygen deficiency co-treated with Blood Glucose deficiency] co-treated with [Oxygen co-treated with Blood Glucose]] co-treated with Ethanol] results in increased cleavage of CASP3 protein (PMID 26747958)
- p-coumaric acid inhibits the reaction [Ethanol results in increased expression of CASP3 protein] (PMID 32151596)
- PRKCB protein affects the reaction [Ethanol results in increased cleavage of and results in increased activity of CASP3 protein] (PMID 22497828)
- Resveratrol inhibits the reaction [Ethanol results in increased expression of CASP3] (PMID 23422878)
- salvianolic acid B inhibits the reaction [Ethanol results in increased cleavage of CASP3 protein] (PMID 24769256)
- STIM1 protein affects the reaction [Ethanol results in increased cleavage of CASP3 protein] (PMID 26033013)
- thymoquinone inhibits the reaction [Ethanol results in increased cleavage of CASP3 protein] (PMID 29085585)
- wuji wan formula inhibits the reaction [Ethanol results in increased expression of and results in increased cleavage of CASP3 protein] (PMID 38341112)
- wuji wan formula inhibits the reaction [Ethanol results in increased expression of CASP3 mRNA] (PMID 38341112)
- zinc protoporphyrin promotes the reaction [[[[Oxygen deficiency co-treated with Blood Glucose deficiency] co-treated with [Oxygen co-treated with Blood Glucose]] co-treated with Ethanol] results in increased cleavage of CASP3 protein] (PMID 26747958)
- zingerone inhibits the reaction [Ethanol results in increased expression of CASP3 protein] (PMID 28442378)
- [2,4-dichlorophenoxyacetic acid isooctyl ester results in increased abundance of 2,4-Dichlorophenoxyacetic Acid] affects the reaction [Ethanol results in increased expression of CASP8 mRNA] (PMID 36085217)
- caraway oil inhibits the reaction [Ethanol results in increased cleavage of CASP8 protein] (PMID 25859307)
- Ethanol affects the reaction [[2,4-dichlorophenoxyacetic acid isooctyl ester results in increased abundance of 2,4-Dichlorophenoxyacetic Acid] which results in increased expression of CASP8 mRNA] (PMID 36085217)
- nymphayol inhibits the reaction [Ethanol results in increased activity of CASP8 protein] (PMID 25289771)
- thymoquinone inhibits the reaction [Ethanol results in increased cleavage of CASP8 protein] (PMID 29085585)
- [2,4-dichlorophenoxyacetic acid isooctyl ester results in increased abundance of 2,4-Dichlorophenoxyacetic Acid] promotes the reaction [Ethanol results in increased expression of CASP9 mRNA] (PMID 36085217)
- caraway oil inhibits the reaction [Ethanol results in increased cleavage of CASP9 protein] (PMID 25859307)
- dioscin inhibits the reaction [Ethanol results in increased expression of CASP9 protein] (PMID 24146112)
- Ethanol promotes the reaction [[2,4-dichlorophenoxyacetic acid isooctyl ester results in increased abundance of 2,4-Dichlorophenoxyacetic Acid] which results in increased expression of CASP9 mRNA] (PMID 36085217)
- Ethanol results in increased expression of and results in increased cleavage of CASP9 protein (PMID 38341112)
- nymphayol inhibits the reaction [Ethanol results in increased activity of CASP9 protein] (PMID 25289771)
- p-coumaric acid inhibits the reaction [Ethanol results in increased expression of CASP9 protein] (PMID 32151596)
- thymoquinone inhibits the reaction [Ethanol results in increased cleavage of CASP9 protein] (PMID 29085585)
- wuji wan formula inhibits the reaction [Ethanol results in increased expression of and results in increased cleavage of CASP9 protein] (PMID 38341112)
- wuji wan formula inhibits the reaction [Ethanol results in increased expression of CASP9 mRNA] (PMID 38341112)
- zingerone inhibits the reaction [Ethanol results in increased expression of CASP9 protein] (PMID 28442378)
- [2,4-dichlorophenoxyacetic acid isooctyl ester results in increased abundance of 2,4-Dichlorophenoxyacetic Acid] promotes the reaction [Ethanol results in decreased activity of CAT protein] (PMID 36085217)
- 3-nitropropionic acid affects the reaction [Ethanol affects the expression of CAT protein] (PMID 31550440)
- 3-nitropropionic acid affects the reaction [[lead acetate results in increased abundance of Lead] affects the reaction [Ethanol affects the expression of CAT protein]] (PMID 31550440)
- [Aflatoxin B1 co-treated with Ethanol] results in decreased expression of and results in decreased activity of CAT protein (PMID 32894639)
- Amitrole affects the reaction [Ethanol affects the expression of CAT protein] (PMID 31550440)
- Amitrole affects the reaction [[lead acetate results in increased abundance of Lead] affects the reaction [Ethanol affects the expression of CAT protein]] (PMID 31550440)
- beta-patchoulene analog inhibits the reaction [Ethanol results in decreased activity of CAT protein] (PMID 29339218)
- carvacrol inhibits the reaction [Ethanol results in decreased expression of CAT protein] (PMID 37499997)
- diallyl disulfide inhibits the reaction [Ethanol results in decreased activity of CAT protein] (PMID 24972622)
- epigallocatechin gallate inhibits the reaction [Ethanol results in decreased activity of CAT protein] (PMID 20020850)
- [Ethanol co-treated with Nicotine] results in decreased activity of CAT protein (PMID 11747978)
- [Ethanol co-treated with Nicotine] results in increased activity of CAT protein (PMID 11747978)
- Ethanol promotes the reaction [[2,4-dichlorophenoxyacetic acid isooctyl ester results in increased abundance of 2,4-Dichlorophenoxyacetic Acid] which results in decreased activity of CAT protein] (PMID 36085217)
- Ethanol promotes the reaction [[manganese chloride results in increased abundance of Manganese] which results in decreased activity of CAT protein] (PMID 30844427, 33314588)
- Ethanol results in increased expression of and results in increased activity of CAT protein (PMID 32894639)
- [Fatty Acids, Unsaturated co-treated with Ethanol] results in decreased activity of CAT protein (PMID 15381826)
- ferulic acid inhibits the reaction [Ethanol results in decreased activity of CAT protein] (PMID 15381826)
- ferulic acid inhibits the reaction [[Fatty Acids, Unsaturated co-treated with Ethanol] results in decreased activity of CAT protein] (PMID 15381826)
- gamma-Aminobutyric Acid inhibits the reaction [Ethanol results in decreased activity of CAT protein] (PMID 28456544)
- Genistein inhibits the reaction [Ethanol results in decreased activity of CAT protein] (PMID 23274713)
- Lansoprazole inhibits the reaction [Ethanol results in decreased activity of CAT protein] (PMID 29339218)
- [lead acetate results in increased abundance of Lead] affects the reaction [Ethanol affects the expression of CAT protein] (PMID 31550440)
- [manganese chloride results in increased abundance of Manganese] promotes the reaction [Ethanol results in decreased activity of CAT protein] (PMID 30844427)
- myricetin inhibits the reaction [Ethanol results in decreased activity of CAT protein] (PMID 35156864)
- nymphayol inhibits the reaction [Ethanol results in decreased activity of CAT protein] (PMID 25289771)
- Oleanolic Acid inhibits the reaction [Ethanol results in increased activity of CAT protein] (PMID 25111957)
- [Oleic Acid co-treated with Palmitic Acid co-treated with Ethanol] results in increased activity of CAT protein (PMID 26854922)
- patchouli alcohol inhibits the reaction [Ethanol results in decreased activity of CAT protein] (PMID 25168850)
- p-coumaric acid inhibits the reaction [Ethanol results in decreased activity of CAT protein] (PMID 32151596)
- perillyl alcohol inhibits the reaction [Ethanol results in decreased activity of CAT protein] (PMID 20923693)
- Plant Extracts inhibits the reaction [Ethanol results in decreased expression of CAT protein] (PMID 24296114)
- Resveratrol inhibits the reaction [[Aflatoxin B1 co-treated with Ethanol] results in decreased expression of and results in decreased activity of CAT protein] (PMID 32894639)
- Resveratrol inhibits the reaction [Ethanol results in decreased activity of CAT protein] (PMID 17258234)
- Ethanol inhibits the reaction [INS1 protein results in increased phosphorylation of and affects the localization of CBL protein] (PMID 16105861)
- [2,4-dichlorophenoxyacetic acid isooctyl ester results in increased abundance of 2,4-Dichlorophenoxyacetic Acid] affects the reaction [Ethanol results in increased expression of CCL2 mRNA] (PMID 36085217)
- cyclohexyl carbamic acid 3'-carbamoylbiphenyl-3-yl ester inhibits the reaction [Ethanol results in increased expression of CCL2 mRNA] (PMID 30098312)
- Ethanol promotes the reaction [[2,4-dichlorophenoxyacetic acid isooctyl ester results in increased abundance of 2,4-Dichlorophenoxyacetic Acid] which results in increased expression of CCL2 mRNA] (PMID 36085217)
- Hesperidin inhibits the reaction [Ethanol results in increased expression of CCL3 protein] (PMID 30368987)
- Ethanol affects the reaction [Corticosterone results in decreased expression of CCND1 protein] (PMID 38259729)
- Quercetin inhibits the reaction [Ethanol results in increased expression of CCND1 protein] (PMID 18506933)
- Cannabinoids inhibits the reaction [Ethanol results in increased expression of CD14 mRNA] (PMID 36453646)
- platycodin D inhibits the reaction [Ethanol results in increased expression of CD14 protein] (PMID 28852734)
- alpha-Tocopherol inhibits the reaction [[Troglitazone co-treated with Ethanol] results in increased expression of CD36 protein] (PMID 16407258)
- [Fish Oils co-treated with Ethanol] results in increased expression of CD36 mRNA (PMID 17347304)
- [Troglitazone co-treated with Ethanol] results in increased expression of CD36 protein (PMID 16407258)
- [Fish Oils co-treated with Ethanol] results in increased expression of CD48 mRNA (PMID 17347304)
- Ethanol results in decreased expression of [CDC42 protein binds to Guanosine Triphosphate] (PMID 20829428)
- [Fish Oils co-treated with Ethanol] results in increased expression of CDK11B mRNA (PMID 17347304)
- [Ethanol co-treated with Cyanamide] results in decreased expression of CDKN1A mRNA (PMID 12003908)
- Ethanol inhibits the reaction [CGB3 results in increased abundance of Testosterone] (PMID 18719027)
- Cyanamide affects the reaction [Ethanol results in decreased expression of CHAT mRNA] (PMID 17045751)
- Cyanamide affects the reaction [Ethanol results in decreased expression of CHAT protein] (PMID 17045751)
- Ethanol promotes the reaction [Tramadol results in increased expression of [CKM protein binds to CKB protein]] (PMID 33645892)
- Ethanol results in increased expression of [CKM protein binds to CKB protein] (PMID 33645892)
- Tramadol promotes the reaction [Ethanol results in increased expression of [CKM protein binds to CKB protein]] (PMID 33645892)
- Plant Extracts inhibits the reaction [Ethanol results in increased secretion of CKM protein] (PMID 24296114)
- [Fish Oils co-treated with Ethanol] results in increased expression of CLEC4F mRNA (PMID 17347304)
- [Fluoxetine affects the susceptibility to Ethanol] which affects the expression of CNR1 mRNA (PMID 31339221)
- 3-methyladenine inhibits the reaction [Ethanol promotes the reaction [Mirtazapine results in increased expression of COL1A1 mRNA]] (PMID 35066094)
- [Carbon Tetrachloride co-treated with Ethanol] results in increased expression of COL1A1 mRNA (PMID 30543783)
- Carvedilol inhibits the reaction [Ethanol results in increased expression of COL1A1 mRNA] (PMID 22413959)
